Organism: Homo sapiens

Regulation collected from pathway and interaction resources:
1. Signalling regulators without a cited paper, each activates [this gene product]: GNG12 [Wang]
2. FOXP3 (Forkhead box protein P3) regulates transcription of [this gene product] [HTRIdb; PMID 20554955]

Intercellular roles and location: intracellular

Target: FGD3
Identifier: Q5JSP0
Protein name: FYVE, RhoGEF and PH domain-containing protein 3